MNXR115163: flavonol-3-O-glycoside xylosyltransferase

Reaction: UDP + H(+) + a flavonol 3-[beta-D-xylosyl-(1->2)-beta-D-glycoside] = UDP-alpha-D-xylose + a flavonol 3-O-glycoside
Mass and charge balanced.
Compounds:
- UDP (MNXM1102128; chebi:58223), C9H11N2O12P2, charge -3, SMILES O=C1C=CN([C@@H]2O[C@H](COP(=O)([O-])OP(=O)([O-])[O-])[C@@H](O)[C@H]2O)C(=O)N1
- H(+) (MNXM1; mnx:PROTON), H, charge 1, SMILES [H+]
- a flavonol 3-[beta-D-xylosyl-(1->2)-beta-D-glycoside] (MNXM731341; metacycM:Flavonol-3-B-D-Xylosyl-12-B-D-Glycoside), C26H23O12*5, charge 0, SMILES [*]C1=CC([*])=C2C(=O)C(O[C@@H]3OC(CO)C(O)C(O)C3O[C@@H]3OC[C@@H](O)[C@H](O)[C@H]3O)=C(C3=CC([*])=C([*])C([*])=C3)OC2=C1
- UDP-alpha-D-xylose (MNXM1363954; chebi:57632), C14H20N2O16P2, charge -2, SMILES O=C1C=CN([C@@H]2O[C@H](COP(=O)([O-])OP(=O)([O-])O[C@H]3OC[C@@H](O)[C@H](O)[C@H]3O)[C@@H](O)[C@H]2O)C(=O)N1
- a flavonol 3-O-glycoside (MNXM738389; metacycM:Flavonol-3-O-Glycosides), C21H15O8*5, charge 0, SMILES [*]C1=CC([*])=C2C(=O)C(OC3OC(CO)C(O)C(O)C3O)=C(C3=CC([*])=C([*])C([*])=C3)OC2=C1
EC numbers: 2.4.2.35 (flavonol-3-O-glycoside xylosyltransferase)

The same reaction in each source database:
- MetaCyc 2.4.2.35-RXN: a flavonol 3-O-glycoside + UDP-alpha-D-xylose = a flavonol 3-[beta-D-xylosyl-(1->2)-beta-D-glycoside] + UDP + H+
